Pathway figure: Network Radiology as a New Paradigm in Radiology Practice: Recent Insights From Integrated Health Systems in the United States
Paper: Network Radiology as a New Paradigm in Radiology Practice: Recent Insights From Integrated Health Systems in the United States. Woojin Yi, et al. Korean J Radiol. 2026 Mar;27(3). PMC12936556, F2

Caption: Patient care pathway across integrated academic and community healthcare settings. This schematic illustrates the coordinated flow of patient care within an integrated healthcare network. Patients receive advanced surgical or chemotherapeutic treatments at academic hospitals and specialist centers. Post-treatment, they return home and continue longitudinal monitoring through community clinics or primary care physician. Routine blood work and infusions are performed at local community blood draw and infusion centers, while imaging studies such as CT and MRI are conducted at community imaging centers
